Type: complex
Organism: Homo sapiens

Targets:
- [this complex] up-regulates Exocytosis (phenotype) (indirect). PMID 30267828
- [this complex] up-regulates Membrane_fusion (phenotype) (indirect). PMID 30267828
- [this complex] up-regulates Synaptic_vesicle_exocytosis (phenotype) (indirect). PMID 30267828

Regulator: SNARE_complex
Identifier: SIGNOR-C346
Members: SNAP25, VAMP2, STX1A